MNXR135850: Lysophospholipase L1 (2-acylglycerophosphoethanolamine, n-C16:0) (periplasm)

Reaction: hexadecanoate + sn-glycero-3-phosphoethanolamine = 1-Acyl-sn-glycero-3-phosphoethanolamine hexadecanoyl + H2O
Not balanced or not checked.
EC numbers: 3.1.1.5 (lysophospholipase)

The same reaction in each source database:
- ModelSEED rxn08806 (Lysophospholipase L1 (2-acylglycerophosphoethanolamine, n-C16:0) (periplasm); LPLIPAL1E160pp; Lysophospholipase L1 (2-acylglycerophosphoethanolamine, n-C16:0)): H2O + 1-Acyl-sn-glycero-3-phosphoethanolamine hexadecanoyl = H+ + Palmitate + Glycerophosphoethanolamine
